Curated lipid reactions of one Mycobacterium tuberculosis H37Rv enzyme (SwissLipids):

1. (S)-4-hydroxy-2-oxopentanoate => acetaldehyde + pyruvate (RHEA:22625)
2. (S)-4-hydroxy-2-oxohexanoate => pyruvate + propanal (RHEA:36004)
3. butanal + CoA + NAD+ => NADH + H+ + butanoyl-CoA (RHEA:22969)
4. NAD+ + CoA + 2-methylpropanal => H+ + NADH + isobutanoyl-CoA (RHEA:46005)
5. pentanal + CoA + NAD+ => NADH + H+ + pentanoyl-CoA (RHEA:46009)

Name of this entry: mhpF-Rv3534c (4-hydroxy-2-oxohexanoate aldolase, P9WMK5, P9WQH3), Mycobacterium tuberculosis H37Rv.